A biosynthetic gene cluster
Organism: Burkholderia sp. b13 (NCBI taxon 1761774)
Biosynthetic class: ribosomal, RiPP (RiPP type Lasso peptide; peptidases SIT69637.1; precursor peptide SIT69629.1; precursor peptide SIT69635.1)
Locus: FTPM01000001, positions 1126978-1131800. Evidence linking the locus to the compound: Heterologous expression [doi:10.1021/acssynbio.3c00597]
Annotation: completeness unknown, quality questionable.

References: doi:10.1021/acssynbio.3c00597

This cluster makes mycetolassin-15, mycetolassin-18 (MIBiG BGC0003201).

Compounds
mycetolassin-15: C70H100N22O20, 1568.7484 Da; SMILES O=C(NCC(N[C@@H](CO)C(NCC(N[C@@H](CCC(N)=O)C(N[C@H](C(N[C@@H](CCCNC(N)=N)C(N[C@H](C(N[C@H](C(NCC(N[C@@H](C(C)C)C(NCC(N[C@@H](CCCNC(N)=N)C(N[C@H](C(N[C@H](C(O)=O)CC1=CC=CC=C1)=O)CC2=CC=CC=C2)=O)=O)=O)=O)=O)C)=O)CC3)=O)=O)CC4=CC=C(O)C=C4)=O)=O)=O)=O)CNC3=O; structure evidence: Other (Heterologous expression) [doi:10.1021/acssynbio.3c00597]; Mass spectrometry [doi:10.1021/acssynbio.3c00597]
mycetolassin-18: C83H121N23O26, 1855.8853 Da; SMILES O=C(NCC(NC([C@@H](C)O)C(NCC(N[C@@H](CCC(N)=O)C(N[C@H](C(N[C@@H](CCCCN)C(N[C@@H](CC1)C(N[C@@H](C(C)C)C(NCC(NC([C@H](CC)C)C(NCC(N[C@@H](CCCNC(N)=N)C(N[C@H](C(N[C@H](C(N[C@H](C(NCC(N[C@H](C(O)=O)C)=O)=O)CC(O)=O)=O)CC2=CC=C(O)C=C2)=O)CC3=CC=CC=C3)=O)=O)=O)=O)=O)=O)=O)=O)CC4=CC=C(O)C=C4)=O)=O)=O)=O)CNC1=O; structure evidence: Other (Heterologous expression) [doi:10.1021/acssynbio.3c00597]; Mass spectrometry [doi:10.1021/acssynbio.3c00597]